Gentisein (cpd06955) in ModelSEED biochemistry

formula C13H7O5, charge -1, mass 244.0; SMILES O=c1c2cc(O)ccc2oc2cc([O-])cc(O)c12; InChIKey JJUNZBRHHGLJQW-UHFFFAOYSA-M

Synonyms: 1,3,7-Trihydroxyxanthone; 1,3,7-trihydroxyxanthone

KEGG C10065; MetaCyc CPD-6883

Formed in:
- NADPH + O2 + 2,3',4,6-Tetrahydroxybenzophenone => 2 H2O + NADP + Gentisein (rxn24299)
Consumed in:
- NADPH + O2 + Gentisein => H2O + NADP + Norathyriol (rxn24301)